Kdm4a (MGI:MGI:2446210)
GO-CAM causal activity model. Organism: Mus musculus.

Annotated activities:
- Kdm4a has histone H3K9 demethylase activity [direct assay: PMID 16738407]
- Kdm4a has histone demethylase activity [direct assay: PMID 19144645]
- Kdm4a acts causally upstream of or within cardiac muscle hypertrophy in response to stress [mutant phenotype: PMID 21555854]
Other statements:
- Kdm4a (located in pericentric heterochromatin) [direct assay: PMID 16738407]